trans-2-enoyl-CoA (Homo sapiens): relations recorded in HumanCyc
These relations were computed from reaction records, so a cited paper may support only one of the underlying steps.

trans-2-enoyl-CoA is produced from trans-3-enoyl-CoA.